Pathway figure: 2-Hydroxyglutarate in onco-pathway: a metabolic driver of proto-oncogene activation
Paper: 2-Hydroxyglutarate in onco-pathway: a metabolic driver of proto-oncogene activation. Masthan Thamim, et al. Front Oncol. 2026 Apr 30;16(NA). PMC13171342, F3

Caption: Mechanistic route of wild-type PHGDH reaction pathway
